# Hypercholanemia, Familial
Organism: Homo sapiens
Source: DisGeNet, disease

Members (3):
- BAAT, EPHX1, TJP2